Curated chemical-gene interactions, Comparative Toxicogenomics Database (part 4 of 4)
Organism: Homo sapiens

- the compound results in increased cell migration, in Placenta, Trophoblasts (PMID 21349824)
- FOLR1 protein affects the reaction [the compound results in decreased cell migration], in Nasopharynx, Cell Line, Tumor (PMID 29070520)
- RHOA protein inhibits the reaction [the compound results in decreased cell migration], in Human Umbilical Vein Endothelial Cells (PMID 23178654)
- Y 27632 inhibits the reaction [RHOA protein inhibits the reaction [the compound results in decreased cell migration]], in Human Umbilical Vein Endothelial Cells (PMID 23178654)
- the compound affects the reaction [Pemetrexed affects cell population proliferation], in Cell Line (PMID 22975265)
- [the compound co-treated with tert-Butylhydroperoxide] results in decreased cell population proliferation, in Placenta, Epithelial Cells, Cell Line, Tumor (PMID 29425713)
- the compound inhibits the reaction [N-((5-((2-amino-4-oxo-4,7-dihydro-3H-pyrrolo(2,3-d)pyrimidin-6-yl)propyl)thiophen-2-yl)carbonyl)glutamic acid results in decreased cell population proliferation], in KB Cells (PMID 21879757)
- the compound results in decreased cell population proliferation, in HT29 Cells (PMID 26056802)
- the compound results in decreased cell population proliferation, in Colon, Cell Line, Tumor (PMID 26056802)
- the compound results in increased cell population proliferation, in HeLa Cells (PMID 25841994)
- CADM1 protein affects the reaction [the compound results in decreased cellular metabolic process], in Nasopharynx, Cell Line, Tumor (PMID 29070520)
- the compound affects the reaction [Homocysteine affects cellular metabolic process], in Human Umbilical Vein Endothelial Cells (PMID 29250709)
- the compound affects the reaction [Methyl Methanesulfonate results in decreased cellular metabolic process], in MCF-7 Cells (PMID 30581319)
- the compound inhibits the reaction [aluminum maltolate results in decreased cellular metabolic process], in Neurons, Cell Line, Tumor (PMID 27113042)
- the compound inhibits the reaction [Oxygen deficiency results in decreased cellular metabolic process], in Human Umbilical Vein Endothelial Cells (PMID 26906511)
- the compound inhibits the reaction [sodium arsenite results in decreased cellular metabolic process], in HEK293 Cells (PMID 26537450)
- the compound results in decreased cellular metabolic process, in Nasopharynx, Cell Line, Tumor (PMID 29070520)
- FOLR1 protein affects the reaction [the compound results in decreased cellular metabolic process], in Nasopharynx, Cell Line, Tumor (PMID 29070520)
- MIR19A mRNA affects the reaction [the compound inhibits the reaction [aluminum maltolate results in decreased cellular metabolic process]], in Neurons, Cell Line, Tumor (PMID 27113042)
- MIR19B1 mRNA affects the reaction [the compound inhibits the reaction [aluminum maltolate results in decreased cellular metabolic process]], in Neurons, Cell Line, Tumor (PMID 27113042)
- the compound affects cellular response to chemical stimulus, in Cells (PMID 19479028)
- the compound affects the reaction [Methylnitronitrosoguanidine results in increased cellular response to DNA damage stimulus], in Esophagus, Epithelial Cells, Cells, Cultured (PMID 29644877)
- the compound results in decreased cellular response to DNA damage stimulus, in Esophagus, Epithelial Cells, Cells, Cultured (PMID 29644877)
- the compound affects cellular response to radiation, in Lymphocytes, Cells, Cultured (PMID 16950805)
- [the compound affects cellular response to radiation] which affects micronucleus organization, in Lymphocytes, Cells, Cultured (PMID 16950805)
- the compound affects cholesterol metabolic process, in Serum (PMID 22421054)
- the compound affects the reaction [Homocysteine affects cysteine-type endopeptidase activity involved in apoptotic process], in Human Umbilical Vein Endothelial Cells (PMID 29250709)
- the compound deficiency results in decreased detoxification of arsenic-containing substance, in Plasma (PMID 24726863)
- the compound inhibits the reaction [Homocysteine results in decreased dimethylargininase activity], in Human Umbilical Vein Endothelial Cells (PMID 17357445)
- the compound inhibits the reaction [[Homocysteine results in decreased dimethylargininase activity] which results in increased abundance of N,N-dimethylarginine], in Human Umbilical Vein Endothelial Cells (PMID 17357445)
- the compound results in decreased DNA biosynthetic process, in Colon, Cell Line, Tumor (PMID 26056802)
- the compound deficiency results in increased DNA methylation, in Lymphocytes, Cells, Cultured (PMID 16950805)
- the compound results in increased DNA methylation, in Esophagus, Epithelial Cells, Cells, Cultured (PMID 29644877)
- Methylnitronitrosoguanidine inhibits the reaction [the compound results in increased DNA methylation], in Esophagus, Epithelial Cells, Cells, Cultured (PMID 29644877)
- [Choline co-treated with Vitamin B 12 co-treated with the compound] affects DNA methylation on cytosine within a CG sequence, in THP-1 Cells (PMID 30116142)
- [[Choline co-treated with Vitamin B 12 co-treated with the compound] affects DNA methylation on cytosine within a CG sequence] which results in increased methylation of IL1B gene, in THP-1 Cells (PMID 30116142)
- [[Choline co-treated with Vitamin B 12 co-treated with the compound] affects DNA methylation on cytosine within a CG sequence] which results in increased methylation of SERPINE1 gene, in THP-1 Cells (PMID 30116142)
- the compound affects DNA methylation on cytosine within a CG sequence, in THP-1 Cells (PMID 30116142)
- the compound affects DNA methylation on cytosine within a CG sequence, in Saliva, Cells (PMID 29546377)
- [[the compound affects DNA methylation on cytosine within a CG sequence] which affects regulation of gene expression by genomic imprinting] which results in increased methylation of IGF2 gene, in Blood Cells (PMID 19924280)
- [the compound affects DNA methylation on cytosine within a CG sequence] which results in increased methylation of IL18 gene, in THP-1 Cells (PMID 30116142)
- [the compound affects DNA methylation on cytosine within a CG sequence] which results in increased methylation of IL1B gene, in THP-1 Cells (PMID 30116142)
- [the compound affects DNA methylation on cytosine within a CG sequence] which results in increased methylation of SERPINE1 gene, in THP-1 Cells (PMID 30116142)
- [the compound co-treated with Vitamin B 6 co-treated with Vitamin B 12] inhibits the reaction [Particulate Matter results in decreased DNA methylation on cytosine within a CG sequence], in T-Lymphocytes, Helper-Inducer (PMID 28289216)
- [the compound co-treated with Vitamin B 6 co-treated with Vitamin B 12] inhibits the reaction [[Particulate Matter results in increased DNA methylation on cytosine within a CG sequence] which results in decreased methylation of CSNK1G2 gene], in T-Lymphocytes, Helper-Inducer (PMID 28289216)
- [the compound co-treated with Vitamin B 6 co-treated with Vitamin B 12] inhibits the reaction [[Particulate Matter results in increased DNA methylation on cytosine within a CG sequence] which results in decreased methylation of NDUFS7 promoter], in T-Lymphocytes, Helper-Inducer (PMID 28289216)
- [the compound co-treated with Vitamin B 6 co-treated with Vitamin B 12] inhibits the reaction [[Particulate Matter results in increased DNA methylation on cytosine within a CG sequence] which results in decreased methylation of SATB2 gene], in T-Lymphocytes, Helper-Inducer (PMID 28289216)
- [the compound co-treated with Vitamin B 6 co-treated with Vitamin B 12] inhibits the reaction [[Particulate Matter results in increased DNA methylation on cytosine within a CG sequence] which results in increased methylation of CPO promoter], in T-Lymphocytes, Helper-Inducer (PMID 28289216)
- [the compound co-treated with Vitamin B 6 co-treated with Vitamin B 12] inhibits the reaction [[Particulate Matter results in increased DNA methylation on cytosine within a CG sequence] which results in increased methylation of DAXX gene], in T-Lymphocytes, Helper-Inducer (PMID 28289216)
- [the compound co-treated with Vitamin B 6 co-treated with Vitamin B 12] inhibits the reaction [[Particulate Matter results in increased DNA methylation on cytosine within a CG sequence] which results in increased methylation of GLI2 gene], in T-Lymphocytes, Helper-Inducer (PMID 28289216)
- [the compound co-treated with Vitamin B 6 co-treated with Vitamin B 12] inhibits the reaction [[Particulate Matter results in increased DNA methylation on cytosine within a CG sequence] which results in increased methylation of ZNF396 gene], in T-Lymphocytes, Helper-Inducer (PMID 28289216)
- [the compound co-treated with APP protein] results in increased DNA-methyltransferase activity, in Neurons, Cell Line, Tumor (PMID 26492244)
- pyrimidin-2-one beta-ribofuranoside inhibits the reaction [[the compound co-treated with APP protein] results in increased DNA-methyltransferase activity], in Neurons, Cell Line, Tumor (PMID 26492244)
- the compound inhibits the reaction [[Arsenic results in increased DNA modification] which results in increased abundance of 8-Hydroxy-2'-Deoxyguanosine], in Lymphocytes, Cell Line (PMID 35490796)
- the compound inhibits the reaction [[Arsenic results in increased DNA modification] which results in increased abundance of 8-nitroguanine], in Lymphocytes, Cell Line (PMID 35490796)
- the compound results in increased fibroblast activation, in Cell Line, Tumor (PMID 36354958)
- CHD8 protein affects the reaction [[Chlorpyrifos affects folic acid metabolic process] which results in increased abundance of the compound], in Neural Stem Cells, Cell Line (PMID 34259569)
- [[CHD8 protein affects the susceptibility to O,O-diethyl O-3,5,6-trichloro-2-pyridyl phosphate] which affects folic acid metabolic process] which affects the abundance of the compound, in Neural Stem Cells, Cell Line (PMID 34259569)
- [Chlorpyrifos affects folic acid metabolic process] which results in increased abundance of the compound, in Neural Stem Cells, Cell Line (PMID 34259569)
- [Methotrexate affects folic acid metabolic process] which results in decreased abundance of the compound, in Hep G2 Cells (PMID 22193356)
- [Methotrexate results in decreased folic acid metabolic process] which results in increased abundance of the compound, in Human Umbilical Vein Endothelial Cells, Cell Line (PMID 24657277)
- [1-Methyl-3-isobutylxanthine affects folic acid transport] which results in decreased uptake of the compound, in Retina, Cell Line, Tumor (PMID 18207340)
- [2,4-Dinitrophenol affects folic acid transport] which results in decreased uptake of the compound, in Retina, Cell Line, Tumor (PMID 18207340)
- bisindolylmaleimide I inhibits the reaction [[Tetradecanoylphorbol Acetate affects folic acid transport] which results in decreased uptake of the compound], in Retina, Cell Line, Tumor (PMID 18207340)
- [calmidazolium affects folic acid transport] which results in decreased uptake of the compound, in Retina, Cell Line, Tumor (PMID 18207340)
- [Colchicine affects folic acid transport] which results in decreased uptake of the compound, in Retina, Cell Line, Tumor (PMID 18207340)
- [Colforsin affects folic acid transport] which results in decreased uptake of the compound, in Retina, Cell Line, Tumor (PMID 18207340)
- the compound affects the reaction [[Homocysteine affects folic acid transport] which affects the uptake of the compound], in Human Umbilical Vein Endothelial Cells (PMID 29250709)
- [Homocysteine affects folic acid transport] which affects the uptake of the compound, in Human Umbilical Vein Endothelial Cells (PMID 29250709)
- [KN 62 affects folic acid transport] which results in decreased uptake of the compound, in Retina, Cell Line, Tumor (PMID 18207340)
- [Methotrexate affects folic acid transport] which results in decreased uptake of the compound, in Retina, Cell Line, Tumor (PMID 18207340)
- [Sodium Azide affects folic acid transport] which results in decreased uptake of the compound, in Retina, Cell Line, Tumor (PMID 18207340)
- [Tetradecanoylphorbol Acetate affects folic acid transport] which results in decreased uptake of the compound, in Retina, Cell Line, Tumor (PMID 18207340)
- [Trifluoperazine affects folic acid transport] which results in decreased uptake of the compound, in Retina, Cell Line, Tumor (PMID 18207340)
- the compound affects the reaction [[Benzo(a)pyrene affects mitotic cell cycle process] which results in decreased G0 to G1 transition], in Bronchi, Epithelial Cells, Cell Line (PMID 30020114)
- [the compound results in increased negative regulation of mitotic cell cycle] which results in increased G0 to G1 transition, in Colon, Cell Line, Tumor (PMID 26056802)
- TP53 protein affects the reaction [[the compound results in increased negative regulation of mitotic cell cycle] which results in increased G0 to G1 transition], in Colon, Cell Line, Tumor (PMID 26056802)
- the compound affects the reaction [[Benzo(a)pyrene affects mitotic cell cycle process] which results in decreased G2/M transition of mitotic cell cycle], in Bronchi, Epithelial Cells, Cell Line (PMID 30020114)
- [the compound co-treated with tert-Butylhydroperoxide] results in increased glutathione biosynthetic process, in Placenta, Epithelial Cells, Cell Line, Tumor (PMID 29425713)
- [the compound deficiency co-treated with tert-Butylhydroperoxide] results in increased glutathione biosynthetic process, in Placenta, Epithelial Cells, Cell Line, Tumor (PMID 29425713)
- the compound deficiency affects glutathione metabolic process, in Hep G2 Cells (PMID 28639913)
- [the compound deficiency affects glutathione metabolic process] which results in decreased abundance of Glutathione, in Hep G2 Cells (PMID 28639913)
- [the compound co-treated with tert-Butylhydroperoxide] results in increased glutathione peroxidase activity, in Placenta, Epithelial Cells, Cell Line, Tumor (PMID 29425713)
- Decitabine inhibits the reaction [the compound results in increased histone H3-K9 acetylation], in Kidney Tubules, Proximal, Epithelial Cells, Cell Line, Transformed (PMID 39617304)
- the compound results in increased histone H3-K9 acetylation, in Kidney Tubules, Proximal, Epithelial Cells, Cell Line, Transformed (PMID 39617304)
- [the compound co-treated with tert-Butylhydroperoxide] results in increased lactate dehydrogenase activity, in Placenta, Epithelial Cells, Cell Line, Tumor, Extracellular Space (PMID 29425713)
- [the compound co-treated with tert-Butylhydroperoxide] results in increased lactate dehydrogenase activity, in Placenta, Trophoblasts, Cell Line, Extracellular Space (PMID 29425713)
- [the compound deficiency co-treated with tert-Butylhydroperoxide] results in increased lactate dehydrogenase activity, in Placenta, Trophoblasts, Cell Line, Extracellular Space (PMID 29425713)
- [the compound deficiency co-treated with tert-Butylhydroperoxide] results in increased lactate dehydrogenase activity, in Placenta, Epithelial Cells, Cell Line, Tumor, Extracellular Space (PMID 29425713)
- [the compound co-treated with tert-Butylhydroperoxide] results in increased lipid catabolic process, in Placenta, Epithelial Cells, Cell Line, Tumor (PMID 29425713)
- the compound results in decreased membrane tubulation, in Human Umbilical Vein Endothelial Cells (PMID 23178654)
- [the compound deficiency results in decreased methotrexate transport] which results in decreased uptake of Methotrexate, in MCF-7 Cells (PMID 18499665)
- [the compound deficiency results in decreased methotrexate transport] which results in decreased uptake of Methotrexate, in Lymphoid Progenitor Cells, Cell Line, Tumor (PMID 18499665)
- the compound affects methylation, in Plasma (PMID 16330347)
- the compound affects mitochondrial DNA metabolic process, in T-Lymphocytes (PMID 28289216)
- [the compound co-treated with Vitamin B 6 co-treated with Vitamin B 12] inhibits the reaction [Particulate Matter results in decreased mitochondrial genome maintenance], in T-Lymphocytes, Helper-Inducer (PMID 28289216)
- the compound affects the reaction [[Benzo(a)pyrene affects mitotic cell cycle process] which results in increased mitotic S phase], in Bronchi, Epithelial Cells, Cell Line (PMID 30020114)
- [the compound results in increased negative regulation of mitotic cell cycle] which results in decreased mitotic S phase, in Colon, Cell Line, Tumor (PMID 26056802)
- TP53 protein affects the reaction [[the compound results in increased negative regulation of mitotic cell cycle] which results in decreased mitotic S phase], in Colon, Cell Line, Tumor (PMID 26056802)
- Acetylcysteine inhibits the reaction [the compound results in increased negative regulation of cell growth], in Cell Line, Tumor (PMID 36354958)
- the compound results in increased negative regulation of cell growth, in Cell Line, Tumor (PMID 36354958)
- the compound results in increased negative regulation of cell population proliferation, in Induced Pluripotent Stem Cells, Cell Line, Embryoid Bodies (PMID 34742744)
- the compound results in increased negative regulation of G1/S transition of mitotic cell cycle, in Cell Line, Tumor (PMID 36354958)
- [the compound co-treated with Ethanol] results in increased negative regulation of mitotic cell cycle, in Embryo, Mammalian, Cell Line, Tumor (PMID 23378141)
- the compound results in increased negative regulation of mitotic cell cycle, in Colon, Cell Line, Tumor (PMID 26056802)
- [Vitamin B 6 co-treated with Vitamin B 12 co-treated with the compound] inhibits the reaction [[Air Pollutants results in increased abundance of Particulate Matter] which results in increased negative regulation of nitric oxide biosynthetic process], in Kidney, Kidney Tubules, Proximal, Cell Line (PMID 37263574)
- the compound inhibits the reaction [[cobaltous chloride affects nitric oxide metabolic process] which results in decreased abundance of Nitric Oxide], in Human Umbilical Vein Endothelial Cells (PMID 28624453)
- the compound inhibits the reaction [[Homocysteine affects nitric oxide metabolic process] which results in decreased abundance of Nitric Oxide], in Human Umbilical Vein Endothelial Cells (PMID 17357445)
- the compound inhibits the reaction [[Oxygen deficiency affects nitric oxide metabolic process] which results in increased abundance of Nitric Oxide], in Human Umbilical Vein Endothelial Cells (PMID 26906511)
- NG-Nitroarginine Methyl Ester inhibits the reaction [the compound inhibits the reaction [[cobaltous chloride affects nitric oxide metabolic process] which results in decreased abundance of Nitric Oxide]], in Human Umbilical Vein Endothelial Cells (PMID 28624453)
- [the compound deficiency co-treated with Methotrexate] results in increased positive regulation of cell death, in Human Umbilical Vein Endothelial Cells, Cell Line (PMID 24657277)
- the compound inhibits the reaction [Methotrexate results in increased positive regulation of cell death], in Lung, Epithelial Cells, Cell Line, Tumor (PMID 23799623)
- [the compound deficiency co-treated with Methotrexate] results in decreased positive regulation of cell population proliferation, in Human Umbilical Vein Endothelial Cells, Cell Line (PMID 24657277)
- the compound deficiency inhibits the reaction [3-(6-isobutyl-9-methoxy-1,4-dioxo-1,2,3,4,6,7,12,12a-octahydropyrazino(1',2'-1,6)pyrido(3,4-b)indol-3-yl)propionic acid tert-butyl ester results in decreased positive regulation of cell population proliferation], in Caco-2 Cells (PMID 18623116)
- the compound deficiency inhibits the reaction [Mitoxantrone results in decreased positive regulation of cell population proliferation], in Caco-2 Cells (PMID 18623116)
- the compound deficiency promotes the reaction [Methotrexate results in decreased positive regulation of cell population proliferation], in Caco-2 Cells (PMID 18623116)
- the compound results in increased positive regulation of epithelial to mesenchymal transition, in Cell Line, Tumor (PMID 36354958)
- [Inositol co-treated with the compound co-treated with Glutathione co-treated with Selenium co-treated with Ascorbic Acid co-treated with Vitamin E co-treated with Zinc co-treated with Lutein] results in increased positive regulation of glutathione peroxidase activity, in Follicular Fluid (PMID 26545973)
- [Inositol co-treated with the compound co-treated with Glutathione co-treated with Selenium co-treated with Ascorbic Acid co-treated with Vitamin E co-treated with Zinc co-treated with Lutein] results in increased positive regulation of meiotic cell cycle process involved in oocyte maturation, in Ovary (PMID 26545973)
- the compound deficiency results in increased positive regulation of p38MAPK cascade, in Endothelial Cells, Cell Line (PMID 19152916)
- Acetylcysteine inhibits the reaction [the compound results in increased positive regulation of reactive oxygen species biosynthetic process], in Cell Line, Tumor (PMID 36354958)
- the compound results in increased positive regulation of reactive oxygen species biosynthetic process, in Cell Line, Tumor (PMID 36354958)
- [Vitamin B 6 co-treated with Vitamin B 12 co-treated with the compound] inhibits the reaction [[Air Pollutants results in increased abundance of Particulate Matter] which results in increased positive regulation of reactive oxygen species biosynthetic process], in Kidney, Kidney Tubules, Proximal, Cell Line (PMID 37263574)
- the compound deficiency results in increased programmed DNA elimination by chromosome breakage, in Lymphocytes, Cells, Cultured (PMID 16950805)
- the compound inhibits the reaction [[cobaltous chloride affects prostaglandin metabolic process] which results in increased abundance of Dinoprostone], in Human Umbilical Vein Endothelial Cells (PMID 28624453)
- NG-Nitroarginine Methyl Ester inhibits the reaction [the compound inhibits the reaction [[cobaltous chloride affects prostaglandin metabolic process] which results in increased abundance of Dinoprostone]], in Human Umbilical Vein Endothelial Cells (PMID 28624453)
- the compound inhibits the reaction [[Oxygen deficiency affects protein import into nucleus] which results in increased import of HIF1A protein], in THP-1 Cells, Cell Nucleus (PMID 29685624)
- the compound inhibits the reaction [[Oxygen deficiency affects protein import into nucleus] which results in increased import of HIF1A protein], in THP-1 Cells (PMID 26974319)
- [the compound co-treated with tert-Butylhydroperoxide] results in increased protein oxidation, in Placenta, Epithelial Cells, Cell Line, Tumor (PMID 29425713)
- [the compound deficiency co-treated with tert-Butylhydroperoxide] results in increased protein oxidation, in Placenta, Epithelial Cells, Cell Line, Tumor (PMID 29425713)
- the compound deficiency affects reactive oxygen species metabolic process, in Hep G2 Cells, Mitochondria (PMID 28639913)
- [the compound deficiency affects reactive oxygen species metabolic process] which results in increased abundance of Reactive Oxygen Species, in Hep G2 Cells, Mitochondria (PMID 28639913)
- the compound inhibits the reaction [[Oxygen deficiency affects reactive oxygen species metabolic process] which results in increased abundance of Reactive Oxygen Species], in THP-1 Cells, Mitochondria (PMID 29685624)
- the compound inhibits the reaction [[Oxygen deficiency affects reactive oxygen species metabolic process] which results in increased abundance of Reactive Oxygen Species], in Human Umbilical Vein Endothelial Cells, Intracellular Space (PMID 26906511)
- the compound inhibits the reaction [[sodium arsenite affects reactive oxygen species metabolic process] which results in increased abundance of Reactive Oxygen Species], in HEK293 Cells, Intracellular Space (PMID 26537450)
- the compound inhibits the reaction [[sodium arsenite affects reactive oxygen species metabolic process] which results in increased abundance of Reactive Oxygen Species], in HEK293 Cells (PMID 33360347)
- the compound promotes the reaction [Enalapril results in decreased regulation of blood pressure], in Cardiovascular System (PMID 18087553)
- the compound results in increased response to antineoplastic agent, in Caco-2 Cells (PMID 18623116)
- [the compound results in increased response to antineoplastic agent] which results in increased susceptibility to Mitoxantrone, in Caco-2 Cells (PMID 18623116)
- the compound affects response to arsenic-containing substance, in Plasma (PMID 16330347)
- the compound deficiency results in decreased S-adenosylmethionine biosynthetic process, in Hep G2 Cells (PMID 22193356)
- Leucovorin inhibits the reaction [the compound deficiency results in decreased S-adenosylmethionine biosynthetic process], in Hep G2 Cells (PMID 22193356)
- Methionine inhibits the reaction [the compound deficiency results in decreased S-adenosylmethionine biosynthetic process], in Hep G2 Cells (PMID 22193356)
- the compound results in decreased tube formation, in Human Umbilical Vein Endothelial Cells (PMID 23178654)
- RHOA protein inhibits the reaction [the compound results in decreased tube formation], in Human Umbilical Vein Endothelial Cells (PMID 23178654)
- Y 27632 inhibits the reaction [RHOA protein inhibits the reaction [the compound results in decreased tube formation]], in Human Umbilical Vein Endothelial Cells (PMID 23178654)
- [the compound co-treated with tert-Butylhydroperoxide] results in decreased wound healing, spreading of cells, in Placenta, Epithelial Cells, Cell Line, Tumor (PMID 29425713)
- [Anticonvulsants affects xenobiotic metabolic process] which affects the metabolism of the compound (PMID 25745819)

Compound: Folic Acid (MeSH D005492)
